alpha-D-Man-(1->2)-beta-D-Man-(1->3)-alpha-D-GalNAc-PP-Und (cpd47328) in ModelSEED biochemistry

formula C75H123NO22P2, charge -2, mass 1452.738; SMILES CC(=O)N[C@H]1[C@@H](OP(=O)([O-])OP(=O)([O-])OC/C=C(/C)CC/C=C(/C)CC/C=C(/C)CC/C=C(/C)CC/C=C(/C)CC/C=C(/C)CC/C=C(/C)CC/C=C(/C)CC/C=C(\C)CC/C=C(\C)CCC=C(C)C)O[C@H](CO)[C@H](O)[C@@H]1O[C@@H]1O[C@H](CO)[C@@H](O)[C@H](O)[C@@H]1O[C@H]1O[C@H](CO)[C@@H](O)[C@H](O)[C@@H]1O; InChIKey MCHXEAJGYJVKIO-KTJDKCKJSA-L

Synonyms: alpha-D-mannopyranosyl-(1->2)-beta-D-mannopyranosyl-(1->3)-N-acetyl-alpha-D-galactosaminyldiphospho-ditrans,octacis-undecaprenol

MetaCyc CPD-23887

Formed in:
- GDP-mannose + beta-D-Man-(1->3)-alpha-D-GalNAc-diphospho-ditrans,octacis-undecaprenol <=> GDP + H+ + alpha-D-Man-(1->2)-beta-D-Man-(1->3)-alpha-D-GalNAc-PP-Und (rxn59928)
Consumed in:
- GDP-mannose + alpha-D-Man-(1->2)-beta-D-Man-(1->3)-alpha-D-GalNAc-PP-Und <=> GDP + H+ + alpha-D-Man-(1->2)-alpha-D-Man-(1->2)-beta-D-Man-(1->3)-alpha-D-GalNAc-diphospho-ditrans,octacis-undecaprenol (rxn60698)